MNXR156243: CDP-ethanolamine: diacylglycerol ethanolamine phosphotransferase (14:0/20:4(5Z,8Z,11Z,14Z))

Reaction: 1,2-Diacyl-sn-glycerol(14:0/20:4(5Z,8Z,11Z,14Z)) (MNXM1091507) + CDP-ethanolamine (MNXM1103456) = Phosphatidylethanolamine(14:0/20:4(5Z,8Z,11Z,14Z)) (MNXM1093842) + CMP (MNXM1103302)
Not balanced or not checked.

The same reaction in each source database:
- BiGG ETHAPT_MYRS_ARA_c (CDP-ethanolamine: diacylglycerol ethanolamine phosphotransferase (14:0/20:4(5Z,8Z,11Z,14Z))): CMP C9H12N3O8P + H+ + Phosphatidylethanolamine(14:0/20:4(5Z,8Z,11Z,14Z)) = CDPethanolamine C11H19N4O11P2 + 1,2-Diacyl-sn-glycerol(14:0/20:4(5Z,8Z,11Z,14Z))
